# Fnr regulon

Organism: Bacillus licheniformis DSM 13
Source: RegPrecise 3
Regulator type: Transcription factor
Regulation mode: activator
Size: 13 genes in 7 operons
Method: comparative genomics reconstruction; positions are relative to the first gene's start codon

Regulated operons:
- adh. Site: TGTGAAATGTTTCACA at -90 (score 5.3). Genes: adh (BLi04290): NAD-dependent aldehyde dehydrogenase domain and Fe-dependent alcohol dehydrogense domain.
- arfM. Site: TGTGAATTAAATCACT at -73 (score 5.7). Genes: arfM (BLi02078): Anaerobic respiration and fermentation modulator.
- ldh-lctP. Sites: TGTGAAGTATTGCACA at -80 (score 5.4); TGTGAAGAATTTCACA at -57 (score 5.4). Genes: ldh (BLi00366): L-lactate dehydrogenase (EC 1.1.1.27); lctP (BLi00367): L-lactate permease.
- BH0228-narG-narH-narJ-narI. Site: TGTGATGTACGTCACA at -322 (score 5.8). Genes: BH0228 (BLi02075): Conserved hypothetical protein; narG (BLi02074): Respiratory nitrate reductase alpha chain (EC 1.7.99.4); narH (BLi02073): Respiratory nitrate reductase beta chain (EC 1.7.99.4); narJ (BLi02072): Respiratory nitrate reductase delta chain (EC 1.7.99.4); narI (BLi02071): Respiratory nitrate reductase gamma chain (EC 1.7.99.4).
- narK-fnr. Site: TGTGACGTAATTCACA at -95 (score 6). Genes: narK (BLi02081): Nitrate/nitrite transporter; fnr (BLi02080): Transcriptional regulator of anaerobic metabolism, FNR family.
- ywcJ. Site: TGTGAAATGTTTCACA at -87 (score 5.3). Genes: ywcJ (BLi04135): Formate/nitrite family of transporters.
- ywiC. Site: AGTGATTTAATTCACA at -92 (score 5.7). Genes: ywiC (BLi02079): Putative integral inner membrane protein.

Biological process: Anaerobic metabolism
Effector: Oxygen
Regulator family: CRP
Regulator locus tag: BLi02080
Regulog: Fnr - Bacillales
